Aminacrine
Homo sapiens, Comparative Toxicogenomics Database, MeSH D000585

Aminacrine binds to protein:
- ACHE (PMID 31176713)

Aminacrine results in decreased activity of protein:
- ACHE (PMID 33844597)

Aminacrine results in decreased phosphorylation of protein:
- H2AX (PMID 26928355)

Aminacrine results in increased activity of protein:
- HIF1A (PMID 19502547)

Aminacrine analog affects the activity of protein:
- TP53 (PMID 35435491)

Interactions in context:
- BAX protein results in increased susceptibility to Aminacrine (PMID 16177561)
- [Aminacrine results in decreased phosphorylation of H2AX protein] inhibits the reaction [Camptothecin results in increased activity of and affects the localization of MDC1 protein] (PMID 26928355)
- Aminacrine inhibits the reaction [Camptothecin results in increased activity of and affects the localization of MDC1 protein] (PMID 26928355)
- Aminacrine inhibits the reaction [Chenodeoxycholic Acid results in increased activity of NR1H4 protein] (PMID 25257666)
- Aminacrine inhibits the reaction [SLC22A2 protein results in increased uptake of 4-(4-dimethylaminostyryl)-1-methylpyridinium] (PMID 21599003)
- Aminacrine results in increased stability of and results in increased activity of TP53 protein (PMID 16177561)

Effects on cell and tissue processes:
- Aminacrine inhibits the reaction [Camptothecin results in increased negative regulation of mitotic cell cycle], in MCF-7 Cells (PMID 26928355)
